Pathway: AMP biosynthesis via salvage pathway
Organism: Nitrosomonas eutropha (strain DSM 101675 / C91 / Nm57)

Class: Purine metabolism

Sub-pathway: AMP from adenine
Step 1 of 1: Adenine phosphoribosyltransferase, gene apt (Neut_0262), UniProt Q0AJC5, EC 2.4.2.7
  AMP + diphosphate = 5-phospho-alpha-D-ribose 1-diphosphate + adenine [RHEA:16609]
  Location: Cytoplasm
  Evidence for the pathway: by sequence model
